Methapyrilene
organism not stated, Comparative Toxicogenomics Database, MeSH D008701

Effects on cell and tissue processes:
- Butylated Hydroxytoluene inhibits the reaction [[Methapyrilene co-treated with Choline deficiency] results in increased membrane lipid catabolic process] (PMID 3554467)
- Diethylhexyl Phthalate inhibits the reaction [[Methapyrilene co-treated with Choline deficiency] results in increased membrane lipid catabolic process] (PMID 3554467)
- [Methapyrilene co-treated with Choline deficiency] results in increased membrane lipid catabolic process (PMID 3554467)
- pirinixil inhibits the reaction [[Methapyrilene co-treated with Choline deficiency] results in increased membrane lipid catabolic process] (PMID 3554467)
